Signaling pathways mediating DON-induced RSR, including the MAPK (A, blue), NFKB (B, red), AKT and AMPK pathways (C, green)
Global Protein Phosphorylation Dynamics during Deoxynivalenol-Induced Ribotoxic Stress Response in the Macrophage. Xiao Pan, et al. Toxicol Appl Pharmacol. ;268(2):201-211. PMC4041276, F8

Signaling pathways mediating DON-induced RSR, including the MAPK (A, blue), NFκB (B, red), AKT and AMPK pathways (C, green). Dark-filled boxes indicate novel mediators based on this study, light-filled boxes indicate known mediators identified here, open boxes with solid outline indicate known mediators not identified here, and open boxes with dashed outline indicate known mediators in canonical pathway and not identified here.

Candidate Homo sapiens genes, from OCR of the figure and alias matching: SRC, STMN1, MYBBP1A, PDCD11, TSC2, TSC1, MTOR, DNMT1, SNIP1, IL18, IL6, TLR2, GSK3B
Candidate Mus musculus genes, from OCR of the figure and alias matching: ras, Src, Stmn1, Mybbp1a, Pdcd11, Tsc2, Tsc1, Mtor, Dnmt1, Snip1, Il18, Il6, Tlr2, Gsk3b
